MNXR100952: 4-amino-4-deoxy-L-arabinotransferase (LPS lipid A modification, periplasmic face of membrane))

Reaction: 4-Amino-4-deoxy-L-arabinose modified core oligosaccharide lipid A (G. metallireducens, variant 1) + Undecaprenyl phosphate = Heptosyl-glucosyl-heptosyl-heptosyl-kdo2-lipidA + Undecaprenyl phosphate-4-amino-4-deoxy-L-arabinose
Not balanced or not checked.

The same reaction in each source database:
- BiGG LA4NTGM1pp (4-amino-4-deoxy-L-arabinotransferase (LPS lipid A modification, periplasmic face of membrane))): Undecaprenyl phosphate + 4-Amino-4-deoxy-L-arabinose modified core oligosaccharide lipid A (G. metallireducens, variant 1) = Undecaprenyl phosphate-4-amino-4-deoxy-L-arabinose + Heptosyl-glucosyl-heptosyl-heptosyl-kdo2-lipidA
